UDP-N-acetylglucosamine 1-carboxyvinyltransferase
Rhea reaction RHEA:18681 (part 3 of 3)

- Rhizobium etli (strain CIAT 652): murA, UDP-N-acetylglucosamine 1-carboxyvinyltransferase (B3PNT1; by sequence model)
- Rhizobium johnstonii (strain DSM 114642 / LMG 32736 / 3841) (Rhizobium leguminosarum bv. viciae): murA, UDP-N-acetylglucosamine 1-carboxyvinyltransferase (Q1MLP8; by sequence model)
- Rhizobium leguminosarum bv. trifolii (strain WSM2304): murA, UDP-N-acetylglucosamine 1-carboxyvinyltransferase (B5ZPM0; by sequence model)
- Rhizobium meliloti (strain 1021) (Ensifer meliloti) (Sinorhizobium meliloti): murA, UDP-N-acetylglucosamine 1-carboxyvinyltransferase (Q92S27; by sequence model)
- Rhizorhabdus wittichii (strain DSM 6014 / CCUG 31198 / JCM 15750 / NBRC 105917 / EY 4224 / RW1) (Sphingomonas wittichii): murA, UDP-N-acetylglucosamine 1-carboxyvinyltransferase (A5V4L0; by sequence model)
- Rhodopseudomonas palustris (strain ATCC BAA-98 / CGA009): murA, UDP-N-acetylglucosamine 1-carboxyvinyltransferase (Q6N176; by sequence model)
- Rhodopseudomonas palustris (strain BisA53): murA, UDP-N-acetylglucosamine 1-carboxyvinyltransferase (Q07I26; by sequence model)
- Rhodopseudomonas palustris (strain BisB18): murA, UDP-N-acetylglucosamine 1-carboxyvinyltransferase (Q20Y45; by sequence model)
- Rhodopseudomonas palustris (strain BisB5): murA, UDP-N-acetylglucosamine 1-carboxyvinyltransferase (Q130J1; by sequence model)
- Rhodopseudomonas palustris (strain HaA2): murA, UDP-N-acetylglucosamine 1-carboxyvinyltransferase (Q2IRX1; by sequence model)
- Rhodopseudomonas palustris (strain TIE-1): murA, UDP-N-acetylglucosamine 1-carboxyvinyltransferase (B3QA35; by sequence model)
- Rhodospirillum centenum (strain ATCC 51521 / SW): murA, UDP-N-acetylglucosamine 1-carboxyvinyltransferase (B6INF7; by sequence model)
- Rhodospirillum rubrum (strain ATCC 11170 / ATH 1.1.1 / DSM 467 / LMG 4362 / NCIMB 8255 / S1): murA, UDP-N-acetylglucosamine 1-carboxyvinyltransferase (Q2RQ67; by sequence model)
- Rickettsia africae (strain ESF-5): murA, UDP-N-acetylglucosamine 1-carboxyvinyltransferase (C3PP14; by sequence model)
- Rickettsia akari (strain Hartford): murA, UDP-N-acetylglucosamine 1-carboxyvinyltransferase (A8GP46; by sequence model)
- Rickettsia bellii (strain OSU 85-389): murA, UDP-N-acetylglucosamine 1-carboxyvinyltransferase (A8GW63; by sequence model)
- Rickettsia bellii (strain RML369-C): murA, UDP-N-acetylglucosamine 1-carboxyvinyltransferase (Q1RHT9; by sequence model)
- Rickettsia canadensis (strain McKiel): murA, UDP-N-acetylglucosamine 1-carboxyvinyltransferase (A8EYA6; by sequence model)
- Rickettsia conorii (strain ATCC VR-613 / Malish 7): murA, UDP-N-acetylglucosamine 1-carboxyvinyltransferase (Q92H88; by sequence model)
- Rickettsia felis (strain ATCC VR-1525 / URRWXCal2) (Rickettsia azadi): murA, UDP-N-acetylglucosamine 1-carboxyvinyltransferase (Q4UKX7; by sequence model)
- Rickettsia massiliae (strain Mtu5): murA, UDP-N-acetylglucosamine 1-carboxyvinyltransferase (A8F259; by sequence model)
- Rickettsia peacockii (strain Rustic): murA, UDP-N-acetylglucosamine 1-carboxyvinyltransferase (C4K1J4; by sequence model)
- Rickettsia prowazekii (strain Madrid E): murA, UDP-N-acetylglucosamine 1-carboxyvinyltransferase (Q9ZCX3; by sequence model)
- Rickettsia rickettsii (strain Iowa): murA, UDP-N-acetylglucosamine 1-carboxyvinyltransferase (B0BYC6; by sequence model)
- Rickettsia rickettsii (strain Sheila Smith): murA, UDP-N-acetylglucosamine 1-carboxyvinyltransferase (A8GSV0; by sequence model)
- Rickettsia typhi (strain ATCC VR-144 / Wilmington): murA, UDP-N-acetylglucosamine 1-carboxyvinyltransferase (Q68WF7; by sequence model)
- Roseobacter denitrificans (strain ATCC 33942 / OCh 114) (Erythrobacter sp. (strain OCh 114)) (Roseobacter denitrificans): murA, UDP-N-acetylglucosamine 1-carboxyvinyltransferase (Q16BB7; by sequence model)
- Ruegeria pomeroyi (strain ATCC 700808 / DSM 15171 / DSS-3) (Silicibacter pomeroyi): murA, UDP-N-acetylglucosamine 1-carboxyvinyltransferase (Q5LL90; by sequence model)
- Ruthia magnifica subsp. Calyptogena magnifica: murA, UDP-N-acetylglucosamine 1-carboxyvinyltransferase (A1AWP4; by sequence model)
- Saccharophagus degradans (strain 2-40 / ATCC 43961 / DSM 17024): murA, UDP-N-acetylglucosamine 1-carboxyvinyltransferase (Q21FV2; by sequence model)
- Salmonella agona (strain SL483): murA, UDP-N-acetylglucosamine 1-carboxyvinyltransferase (B5F6V8; by sequence model)
- Salmonella arizonae (strain ATCC BAA-731 / CDC346-86 / RSK2980): murA, UDP-N-acetylglucosamine 1-carboxyvinyltransferase (A9MP18; by sequence model)
- Salmonella choleraesuis (strain SC-B67): murA, UDP-N-acetylglucosamine 1-carboxyvinyltransferase (Q57JG1; by sequence model)
- Salmonella dublin (strain CT_02021853): murA, UDP-N-acetylglucosamine 1-carboxyvinyltransferase (B5FIN7; by sequence model)
- Salmonella enteritidis PT4 (strain P125109): murA, UDP-N-acetylglucosamine 1-carboxyvinyltransferase (B5R0I0; by sequence model)
- Salmonella gallinarum (strain 287/91 / NCTC 13346): murA, UDP-N-acetylglucosamine 1-carboxyvinyltransferase (B5REQ5; by sequence model)
- Salmonella heidelberg (strain SL476): murA, UDP-N-acetylglucosamine 1-carboxyvinyltransferase (B4TJ27; by sequence model)
- Salmonella newport (strain SL254): murA, UDP-N-acetylglucosamine 1-carboxyvinyltransferase (B4T720; by sequence model)
- Salmonella paratyphi A (strain AKU_12601): murA, UDP-N-acetylglucosamine 1-carboxyvinyltransferase (B5BGL3; by sequence model)
- Salmonella paratyphi A (strain ATCC 9150 / SARB42): murA, UDP-N-acetylglucosamine 1-carboxyvinyltransferase (Q5PLD1; by sequence model)
- Salmonella paratyphi B (strain ATCC BAA-1250 / SPB7): murA, UDP-N-acetylglucosamine 1-carboxyvinyltransferase (A9N756; by sequence model)
- Salmonella paratyphi C (strain RKS4594): murA, UDP-N-acetylglucosamine 1-carboxyvinyltransferase (C0PZK2; by sequence model)
- Salmonella schwarzengrund (strain CVM19633): murA, UDP-N-acetylglucosamine 1-carboxyvinyltransferase (B4TWF9; by sequence model)
- Salmonella typhi: murA, UDP-N-acetylglucosamine 1-carboxyvinyltransferase (P65455; by sequence model)
- Salmonella typhimurium (strain LT2 / SGSC1412 / ATCC 700720): murA, UDP-N-acetylglucosamine 1-carboxyvinyltransferase (P65454; by sequence model)
- Serratia proteamaculans (strain 568): murA, UDP-N-acetylglucosamine 1-carboxyvinyltransferase (A8GK08; by sequence model)
- Shewanella amazonensis (strain ATCC BAA-1098 / SB2B): murA, UDP-N-acetylglucosamine 1-carboxyvinyltransferase (A1SA71; by sequence model)
- Shewanella baltica (strain OS155 / ATCC BAA-1091): murA, UDP-N-acetylglucosamine 1-carboxyvinyltransferase (A3D8R8; by sequence model)
- Shewanella baltica (strain OS185): murA, UDP-N-acetylglucosamine 1-carboxyvinyltransferase (A6WJ66; by sequence model)
- Shewanella baltica (strain OS195): murA, UDP-N-acetylglucosamine 1-carboxyvinyltransferase (A9L107; by sequence model)
- Shewanella baltica (strain OS223): murA, UDP-N-acetylglucosamine 1-carboxyvinyltransferase (B8E9M3; by sequence model)
- Shewanella denitrificans (strain OS217 / ATCC BAA-1090 / DSM 15013): murA, UDP-N-acetylglucosamine 1-carboxyvinyltransferase (Q12RY2; by sequence model)
- Shewanella frigidimarina (strain NCIMB 400): murA, UDP-N-acetylglucosamine 1-carboxyvinyltransferase (Q07XR4; by sequence model)
- Shewanella halifaxensis (strain HAW-EB4): murA, UDP-N-acetylglucosamine 1-carboxyvinyltransferase (B0TUW5; by sequence model)
- Shewanella loihica (strain ATCC BAA-1088 / PV-4): murA, UDP-N-acetylglucosamine 1-carboxyvinyltransferase (A3QI66; by sequence model)
- Shewanella oneidensis (strain ATCC 700550 / JCM 31522 / CIP 106686 / LMG 19005 / NCIMB 14063 / MR-1): murA, UDP-N-acetylglucosamine 1-carboxyvinyltransferase (Q8EAF7; by sequence model)
- Shewanella pealeana (strain ATCC 700345 / ANG-SQ1): murA, UDP-N-acetylglucosamine 1-carboxyvinyltransferase (A8H8M9; by sequence model)
- Shewanella piezotolerans (strain WP3 / JCM 13877): murA, UDP-N-acetylglucosamine 1-carboxyvinyltransferase (B8CIN2; by sequence model)
- Shewanella putrefaciens (strain CN-32 / ATCC BAA-453): murA, UDP-N-acetylglucosamine 1-carboxyvinyltransferase (A4Y3C4; by sequence model)
- Shewanella sediminis (strain HAW-EB3): murA, UDP-N-acetylglucosamine 1-carboxyvinyltransferase (A8FR77; by sequence model)
- Shewanella sp. (strain ANA-3): murA, UDP-N-acetylglucosamine 1-carboxyvinyltransferase (A0KT03; by sequence model)
- Shewanella sp. (strain MR-4): murA, UDP-N-acetylglucosamine 1-carboxyvinyltransferase (Q0HMF2; by sequence model)
- Shewanella sp. (strain MR-7): murA, UDP-N-acetylglucosamine 1-carboxyvinyltransferase (Q0HRD6; by sequence model)
- Shewanella sp. (strain W3-18-1): murA, UDP-N-acetylglucosamine 1-carboxyvinyltransferase (A1RNL3; by sequence model)
- Shewanella woodyi (strain ATCC 51908 / MS32): murA, UDP-N-acetylglucosamine 1-carboxyvinyltransferase (B1KII7; by sequence model)
- Shigella boydii serotype 18 (strain CDC 3083-94 / BS512): murA, UDP-N-acetylglucosamine 1-carboxyvinyltransferase (B2U1Y8; by sequence model)
- Shigella boydii serotype 4 (strain Sb227): murA, UDP-N-acetylglucosamine 1-carboxyvinyltransferase (Q31W66; by sequence model)
- Shigella dysenteriae serotype 1 (strain Sd197): murA, UDP-N-acetylglucosamine 1-carboxyvinyltransferase (Q32BE4; by sequence model)
- Shigella flexneri: murA, UDP-N-acetylglucosamine 1-carboxyvinyltransferase (P0A751; by sequence model)
- Shigella flexneri serotype 5b (strain 8401): murA, UDP-N-acetylglucosamine 1-carboxyvinyltransferase (Q0T095; by sequence model)
- Shigella sonnei (strain Ss046): murA, UDP-N-acetylglucosamine 1-carboxyvinyltransferase (Q3YX52; by sequence model)
- Shouchella clausii (strain KSM-K16) (Alkalihalobacillus clausii): murA2, UDP-N-acetylglucosamine 1-carboxyvinyltransferase 2 (Q5WB48; by sequence model); murA1, UDP-N-acetylglucosamine 1-carboxyvinyltransferase 1 (Q5WB82; by sequence model)
- Sinorhizobium fredii (strain NBRC 101917 / NGR234): murA, UDP-N-acetylglucosamine 1-carboxyvinyltransferase (C3MFX0; by sequence model)
- Sinorhizobium medicae (strain WSM419) (Ensifer medicae): murA, UDP-N-acetylglucosamine 1-carboxyvinyltransferase (A6U5Y5; by sequence model)
- Sodalis glossinidius (strain morsitans): murA, UDP-N-acetylglucosamine 1-carboxyvinyltransferase (Q2NWI9; by sequence model)
- Solibacter usitatus (strain Ellin6076): murA, UDP-N-acetylglucosamine 1-carboxyvinyltransferase (Q01PT7; by sequence model)
- Solidesulfovibrio magneticus (strain ATCC 700980 / DSM 13731 / RS-1) (Desulfovibrio magneticus): murA, UDP-N-acetylglucosamine 1-carboxyvinyltransferase (C4XR49; by sequence model)
- Sorangium cellulosum (strain So ce56) (Polyangium cellulosum (strain So ce56)): murA, UDP-N-acetylglucosamine 1-carboxyvinyltransferase (A9GD73; by sequence model)
- Sphingopyxis alaskensis (strain DSM 13593 / LMG 18877 / RB2256) (Sphingomonas alaskensis): murA, UDP-N-acetylglucosamine 1-carboxyvinyltransferase (Q1GVV2; by sequence model)
- Staphylococcus aureus (strain COL): murA2, UDP-N-acetylglucosamine 1-carboxyvinyltransferase 2 (Q5HE76; by sequence model); murA1, UDP-N-acetylglucosamine 1-carboxyvinyltransferase 1 (Q5HEA0; by sequence model)
- Staphylococcus aureus (strain MRSA252): murA2, UDP-N-acetylglucosamine 1-carboxyvinyltransferase 2 (Q6GEV1; by sequence model); murA1, UDP-N-acetylglucosamine 1-carboxyvinyltransferase 1 (Q6GEX5; by sequence model)
- Staphylococcus aureus (strain MSSA476): murA2, UDP-N-acetylglucosamine 1-carboxyvinyltransferase 2 (Q6G7I6; by sequence model); murA1, UDP-N-acetylglucosamine 1-carboxyvinyltransferase 1 (Q6G7L0; by sequence model)
- Staphylococcus aureus (strain MW2): murA1, UDP-N-acetylglucosamine 1-carboxyvinyltransferase 1 (P84059; by sequence model); murA2, UDP-N-acetylglucosamine 1-carboxyvinyltransferase 2 (Q8NVG3; by sequence model)
- Staphylococcus aureus (strain Mu50 / ATCC 700699): murA2, UDP-N-acetylglucosamine 1-carboxyvinyltransferase 2 (P65456; by sequence model); murA1, UDP-N-acetylglucosamine 1-carboxyvinyltransferase 1 (Q931H5; by sequence model)
- Staphylococcus aureus (strain N315): murA2, UDP-N-acetylglucosamine 1-carboxyvinyltransferase 2 (P65457; by sequence model); murA1, UDP-N-acetylglucosamine 1-carboxyvinyltransferase 1 (P84058; by sequence model)
- Staphylococcus aureus (strain bovine RF122 / ET3-1): murA1, UDP-N-acetylglucosamine 1-carboxyvinyltransferase 1 (Q2YUK4; by sequence model); murA2, UDP-N-acetylglucosamine 1-carboxyvinyltransferase 2 (Q2YUM9; by sequence model)
- Staphylococcus epidermidis (strain ATCC 12228 / FDA PCI 1200): murA2, UDP-N-acetylglucosamine 1-carboxyvinyltransferase 2 (Q8CRM7; by sequence model); murA1, UDP-N-acetylglucosamine 1-carboxyvinyltransferase 1 (Q8CRN6; by sequence model)
- Staphylococcus epidermidis (strain ATCC 35984 / DSM 28319 / BCRC 17069 / CCUG 31568 / BM 3577 / RP62A): murA2, UDP-N-acetylglucosamine 1-carboxyvinyltransferase 2 (Q5HM98; by sequence model); murA1, UDP-N-acetylglucosamine 1-carboxyvinyltransferase 1 (Q5HMC2; by sequence model)
- Staphylococcus haemolyticus (strain JCSC1435): murA2, UDP-N-acetylglucosamine 1-carboxyvinyltransferase 2 (Q4L7Y1; by sequence model); murA1, UDP-N-acetylglucosamine 1-carboxyvinyltransferase 1 (Q4L805; by sequence model)
- Staphylococcus saprophyticus subsp. saprophyticus (strain ATCC 15305 / DSM 20229 / NCIMB 8711 / NCTC 7292 / S-41): murA2, UDP-N-acetylglucosamine 1-carboxyvinyltransferase 2 (Q49Z47; by sequence model); murA1, UDP-N-acetylglucosamine 1-carboxyvinyltransferase 1 (Q49Z71; by sequence model)
- Stenotrophomonas maltophilia (strain K279a): murA, UDP-N-acetylglucosamine 1-carboxyvinyltransferase (B2FRX1; by sequence model)
- Stenotrophomonas maltophilia (strain R551-3): murA, UDP-N-acetylglucosamine 1-carboxyvinyltransferase (B4SN21; by sequence model)
- Streptococcus agalactiae serotype III (strain NEM316): murA2, UDP-N-acetylglucosamine 1-carboxyvinyltransferase 2 (Q8E5U6; by sequence model); murA1, UDP-N-acetylglucosamine 1-carboxyvinyltransferase 1 (Q8E5W8; by sequence model)
- Streptococcus agalactiae serotype Ia (strain ATCC 27591 / A909 / CDC SS700): murA2, UDP-N-acetylglucosamine 1-carboxyvinyltransferase 2 (Q3K1J2; by sequence model); murA1, UDP-N-acetylglucosamine 1-carboxyvinyltransferase 1 (Q3K1L5; by sequence model)
- Streptococcus agalactiae serotype V (strain ATCC BAA-611 / 2603 V/R): murA2, UDP-N-acetylglucosamine 1-carboxyvinyltransferase 2 (Q8E069; by sequence model); murA1, UDP-N-acetylglucosamine 1-carboxyvinyltransferase 1 (Q8E091; by sequence model)
- Streptococcus mutans serotype c (strain ATCC 700610 / UA159): murA2, UDP-N-acetylglucosamine 1-carboxyvinyltransferase 2 (Q8DT24; by sequence model); murA1, UDP-N-acetylglucosamine 1-carboxyvinyltransferase 1 (Q8DT57; by sequence model)
- Streptococcus pneumoniae (strain ATCC BAA-255 / R6): murA1, UDP-N-acetylglucosamine 1-carboxyvinyltransferase 1 (Q8DNE8; by sequence model); murA2, UDP-N-acetylglucosamine 1-carboxyvinyltransferase 2 (Q8DPV4; by sequence model)
- Streptococcus pneumoniae (strain Hungary19A-6): murA1, UDP-N-acetylglucosamine 1-carboxyvinyltransferase (B1IBM3; by sequence model)
- Streptococcus pneumoniae serotype 2 (strain D39 / NCTC 7466): murA1, UDP-N-acetylglucosamine 1-carboxyvinyltransferase (A0A0H2ZNL3; by sequence model)
- Streptococcus pneumoniae serotype 4 (strain ATCC BAA-334 / TIGR4): murA1, UDP-N-acetylglucosamine 1-carboxyvinyltransferase 1 (Q97NQ4; by sequence model); murA2, UDP-N-acetylglucosamine 1-carboxyvinyltransferase 2 (Q97QW6; by sequence model)
- Streptococcus pyogenes serotype M1: murA1, UDP-N-acetylglucosamine 1-carboxyvinyltransferase 1 (P65458; by sequence model); murA2, UDP-N-acetylglucosamine 1-carboxyvinyltransferase 2 (Q99Z78; by sequence model)
- Streptococcus pyogenes serotype M18 (strain MGAS8232): murA1, UDP-N-acetylglucosamine 1-carboxyvinyltransferase 1 (P65459; by sequence model); murA2, UDP-N-acetylglucosamine 1-carboxyvinyltransferase 2 (Q8P0G7; by sequence model)
- Streptococcus pyogenes serotype M28 (strain MGAS6180): murA2, UDP-N-acetylglucosamine 1-carboxyvinyltransferase 2 (Q48SU8; by sequence model); murA1, UDP-N-acetylglucosamine 1-carboxyvinyltransferase 1 (Q48UD0; by sequence model)
- Streptococcus pyogenes serotype M3 (strain ATCC BAA-595 / MGAS315): murA1, UDP-N-acetylglucosamine 1-carboxyvinyltransferase 1 (P0DC44; by sequence model); murA2, UDP-N-acetylglucosamine 1-carboxyvinyltransferase 2 (P0DC46; by sequence model)
- Streptococcus pyogenes serotype M3 (strain SSI-1): murA1, UDP-N-acetylglucosamine 1-carboxyvinyltransferase 1 (P0DC45; by sequence model); murA2, UDP-N-acetylglucosamine 1-carboxyvinyltransferase 2 (P0DC47; by sequence model)
- Streptococcus pyogenes serotype M6 (strain ATCC BAA-946 / MGAS10394): murA2, UDP-N-acetylglucosamine 1-carboxyvinyltransferase 2 (Q5XBJ7; by sequence model); murA1, UDP-N-acetylglucosamine 1-carboxyvinyltransferase 1 (Q5XCX7; by sequence model)
- Streptococcus thermophilus (strain ATCC BAA-250 / LMG 18311): murA2, UDP-N-acetylglucosamine 1-carboxyvinyltransferase 2 (Q5M376; by sequence model); murA1, UDP-N-acetylglucosamine 1-carboxyvinyltransferase 1 (Q5M439; by sequence model)
- Streptococcus thermophilus (strain CNRZ 1066): murA2, UDP-N-acetylglucosamine 1-carboxyvinyltransferase 2 (Q5LYL3; by sequence model); murA1, UDP-N-acetylglucosamine 1-carboxyvinyltransferase 1 (Q5LZI4; by sequence model)
- Stutzerimonas stutzeri (strain A1501) (Pseudomonas stutzeri): murA, UDP-N-acetylglucosamine 1-carboxyvinyltransferase (A4VIE0; by sequence model)
- Sulfurimonas denitrificans (strain ATCC 33889 / DSM 1251) (Thiomicrospira denitrificans (strain ATCC 33889 / DSM 1251)): murA, UDP-N-acetylglucosamine 1-carboxyvinyltransferase (Q30T46; by sequence model)
- Sulfurovum sp. (strain NBC37-1): murA, UDP-N-acetylglucosamine 1-carboxyvinyltransferase (A6Q9I6; by sequence model)
- Symbiobacterium thermophilum (strain DSM 24528 / JCM 14929 / IAM 14863 / T): murA3, UDP-N-acetylglucosamine 1-carboxyvinyltransferase 3 (Q67J65; by sequence model); murA2, UDP-N-acetylglucosamine 1-carboxyvinyltransferase 2 (Q67KA0; by sequence model); murA1, UDP-N-acetylglucosamine 1-carboxyvinyltransferase 1 (Q67Q46; by sequence model)
- Synechococcus sp. (strain CC9605): murA, UDP-N-acetylglucosamine 1-carboxyvinyltransferase (Q3AL98; by sequence model)
- Synechocystis sp. (strain ATCC 27184 / PCC 6803 / Kazusa): murA, UDP-N-acetylglucosamine 1-carboxyvinyltransferase (Q55673; by sequence model)
- Syntrophobacter fumaroxidans (strain DSM 10017 / MPOB): murA, UDP-N-acetylglucosamine 1-carboxyvinyltransferase (A0LJ00; by sequence model)
- Syntrophotalea carbinolica (strain DSM 2380 / NBRC 103641 / GraBd1) (Pelobacter carbinolicus): murA, UDP-N-acetylglucosamine 1-carboxyvinyltransferase (Q3A131; by sequence model)
- Syntrophus aciditrophicus (strain SB): murA, UDP-N-acetylglucosamine 1-carboxyvinyltransferase (Q2LWV1; by sequence model)
- Teredinibacter turnerae (strain ATCC 39867 / T7901): murA, UDP-N-acetylglucosamine 1-carboxyvinyltransferase (C5BSW4; by sequence model)
- Thermobifida fusca (strain YX): murA, UDP-N-acetylglucosamine 1-carboxyvinyltransferase (Q47KH3; by sequence model)
- Thermodesulfovibrio yellowstonii (strain ATCC 51303 / DSM 11347 / YP87): murA, UDP-N-acetylglucosamine 1-carboxyvinyltransferase (B5YKS2; by sequence model)
- Thermosipho africanus (strain TCF52B): murA, UDP-N-acetylglucosamine 1-carboxyvinyltransferase (B7IDI7; by sequence model)
- Thermosynechococcus vestitus (strain NIES-2133 / IAM M-273 / BP-1): murA, UDP-N-acetylglucosamine 1-carboxyvinyltransferase (Q8DKS7; by sequence model)
- Thermotoga maritima (strain ATCC 43589 / DSM 3109 / JCM 10099 / NBRC 100826 / MSB8): murA, UDP-N-acetylglucosamine 1-carboxyvinyltransferase (Q9WXW3; by sequence model)
- Thermotoga petrophila (strain ATCC BAA-488 / DSM 13995 / JCM 10881 / RKU-1): murA, UDP-N-acetylglucosamine 1-carboxyvinyltransferase (A5IKW2; by sequence model)
- Thermotoga sp. (strain RQ2): murA, UDP-N-acetylglucosamine 1-carboxyvinyltransferase (B1LA43; by sequence model)
- Thermus thermophilus (strain ATCC 27634 / DSM 579 / HB8): murA, UDP-N-acetylglucosamine 1-carboxyvinyltransferase (Q5SM03; by sequence model)
- Thermus thermophilus (strain ATCC BAA-163 / DSM 7039 / HB27): murA, UDP-N-acetylglucosamine 1-carboxyvinyltransferase (Q72GJ4; by sequence model)
- Thioalkalivibrio sulfidiphilus (strain HL-EbGR7): murA, UDP-N-acetylglucosamine 1-carboxyvinyltransferase (B8GMK2; by sequence model)
- Thiobacillus denitrificans (strain ATCC 25259 / T1): murA, UDP-N-acetylglucosamine 1-carboxyvinyltransferase (Q3SHP2; by sequence model)
- Tolumonas auensis (strain DSM 9187 / NBRC 110442 / TA 4): murA, UDP-N-acetylglucosamine 1-carboxyvinyltransferase (C4LCY4; by sequence model)
- Treponema denticola (strain ATCC 35405 / DSM 14222 / CIP 103919 / JCM 8153 / KCTC 15104): murA, UDP-N-acetylglucosamine 1-carboxyvinyltransferase (Q73Q03; by sequence model)
- Treponema pallidum (strain DSM 117211 / Nichols): murA, UDP-N-acetylglucosamine 1-carboxyvinyltransferase (O54312; by sequence model)
- Trichlorobacter lovleyi (strain ATCC BAA-1151 / DSM 17278 / SZ) (Geobacter lovleyi): murA, UDP-N-acetylglucosamine 1-carboxyvinyltransferase (B3E4X8; by sequence model)
- Trichormus variabilis (strain ATCC 29413 / PCC 7937) (Anabaena variabilis): murA, UDP-N-acetylglucosamine 1-carboxyvinyltransferase (Q3MD78; by sequence model)
- Variovorax paradoxus (strain S110): murA, UDP-N-acetylglucosamine 1-carboxyvinyltransferase (C5CQI8; by sequence model)
- Verminephrobacter eiseniae (strain EF01-2): murA, UDP-N-acetylglucosamine 1-carboxyvinyltransferase (A1WR98; by sequence model)
- Vesicomyosocius okutanii subsp. Calyptogena okutanii (strain HA): murA, UDP-N-acetylglucosamine 1-carboxyvinyltransferase (A5CWI9; by sequence model)
- Vibrio atlanticus (strain LGP32) (Vibrio splendidus (strain Mel32)): murA, UDP-N-acetylglucosamine 1-carboxyvinyltransferase (B7VKU1; by sequence model)
- Vibrio campbellii (strain ATCC BAA-1116): murA, UDP-N-acetylglucosamine 1-carboxyvinyltransferase (A7MSC7; by sequence model)
- Vibrio cholerae serotype O1 (strain ATCC 39315 / El Tor Inaba N16961): murA, UDP-N-acetylglucosamine 1-carboxyvinyltransferase (Q9KP62; by sequence model)
- Vibrio cholerae serotype O1 (strain ATCC 39541 / Classical Ogawa 395 / O395): murA, UDP-N-acetylglucosamine 1-carboxyvinyltransferase (A5F5B4; by sequence model)
- Vibrio cholerae serotype O1 (strain M66-2): murA, UDP-N-acetylglucosamine 1-carboxyvinyltransferase (C3LR55; by sequence model)
- Vibrio parahaemolyticus serotype O3:K6 (strain RIMD 2210633): murA, UDP-N-acetylglucosamine 1-carboxyvinyltransferase (Q87LF4; by sequence model)
- Vibrio vulnificus (strain CMCP6): murA, UDP-N-acetylglucosamine 1-carboxyvinyltransferase (Q8DEB6; by sequence model)
- Vibrio vulnificus (strain YJ016): murA, UDP-N-acetylglucosamine 1-carboxyvinyltransferase (Q7MPA3; by sequence model)
- Wigglesworthia glossinidia brevipalpis: murA, UDP-N-acetylglucosamine 1-carboxyvinyltransferase (Q8D2M5; by sequence model)
- Wolbachia pipientis subsp. Culex pipiens (strain wPip): murA, UDP-N-acetylglucosamine 1-carboxyvinyltransferase (B3CLV0; by sequence model)
- Wolbachia pipientis wMel: murA, UDP-N-acetylglucosamine 1-carboxyvinyltransferase (Q73FX6; by sequence model)
- Wolbachia sp. subsp. Brugia malayi (strain TRS): murA, UDP-N-acetylglucosamine 1-carboxyvinyltransferase (Q5GRP6; by sequence model)
- Wolbachia sp. subsp. Drosophila simulans (strain wRi): murA, UDP-N-acetylglucosamine 1-carboxyvinyltransferase (C0R4M1; by sequence model)
- Wolinella succinogenes (strain ATCC 29543 / DSM 1740 / CCUG 13145 / JCM 31913 / LMG 7466 / NCTC 11488 / FDC 602W) (Vibrio succinogenes): murA, UDP-N-acetylglucosamine 1-carboxyvinyltransferase (Q7MAC1; by sequence model)
- Xanthobacter versatilis: murA, UDP-N-acetylglucosamine 1-carboxyvinyltransferase (A7IK18; by sequence model)
- Xanthomonas campestris pv. campestris (strain 8004): murA, UDP-N-acetylglucosamine 1-carboxyvinyltransferase (Q4UX36; by sequence model)
- Xanthomonas campestris pv. campestris (strain ATCC 33913 / DSM 3586 / NCPPB 528 / LMG 568 / P 25): murA, UDP-N-acetylglucosamine 1-carboxyvinyltransferase (Q8P719; by sequence model)
- Xanthomonas campestris pv. campestris (strain B100): murA, UDP-N-acetylglucosamine 1-carboxyvinyltransferase (B0RQI0; by sequence model)
- Xanthomonas citri pv. citri (strain 306): murA, UDP-N-acetylglucosamine 1-carboxyvinyltransferase (Q8PID3; by sequence model)
- Xanthomonas euvesicatoria pv. vesicatoria (strain 85-10) (Xanthomonas campestris pv. vesicatoria): murA, UDP-N-acetylglucosamine 1-carboxyvinyltransferase (Q3BQX2; by sequence model)
- Xanthomonas oryzae pv. oryzae (strain KACC10331 / KXO85): murA, UDP-N-acetylglucosamine 1-carboxyvinyltransferase (Q5H3C7; by sequence model)
- Xanthomonas oryzae pv. oryzae (strain MAFF 311018): murA, UDP-N-acetylglucosamine 1-carboxyvinyltransferase (Q2P682; by sequence model)
- Xanthomonas oryzae pv. oryzae (strain PXO99A): murA, UDP-N-acetylglucosamine 1-carboxyvinyltransferase (B2SJY7; by sequence model)
- Xylella fastidiosa (strain 9a5c): murA, UDP-N-acetylglucosamine 1-carboxyvinyltransferase (Q9PDG4; by sequence model)
- Xylella fastidiosa (strain M12): murA, UDP-N-acetylglucosamine 1-carboxyvinyltransferase (B0U6N8; by sequence model)
- Xylella fastidiosa (strain M23): murA, UDP-N-acetylglucosamine 1-carboxyvinyltransferase (B2I9M4; by sequence model)
- Xylella fastidiosa (strain Temecula1 / ATCC 700964): murA, UDP-N-acetylglucosamine 1-carboxyvinyltransferase (Q87DN8; by sequence model)
- Yersinia enterocolitica serotype O:8 / biotype 1B (strain NCTC 13174 / 8081): murA, UDP-N-acetylglucosamine 1-carboxyvinyltransferase (A1JRA1; by sequence model)
- Yersinia pestis: murA, UDP-N-acetylglucosamine 1-carboxyvinyltransferase (Q8ZB56; by sequence model)
- Yersinia pestis (strain Pestoides F): murA, UDP-N-acetylglucosamine 1-carboxyvinyltransferase (A4THI5; by sequence model)
- Yersinia pestis bv. Antiqua (strain Angola): murA, UDP-N-acetylglucosamine 1-carboxyvinyltransferase (A9R1S6; by sequence model)
- Yersinia pestis bv. Antiqua (strain Antiqua): murA, UDP-N-acetylglucosamine 1-carboxyvinyltransferase (Q1C1H6; by sequence model)
- Yersinia pestis bv. Antiqua (strain Nepal516): murA, UDP-N-acetylglucosamine 1-carboxyvinyltransferase (Q1CE02; by sequence model)
- Yersinia pseudotuberculosis serotype I (strain IP32953): murA, UDP-N-acetylglucosamine 1-carboxyvinyltransferase (Q665K4; by sequence model)
- Yersinia pseudotuberculosis serotype IB (strain PB1/+): murA, UDP-N-acetylglucosamine 1-carboxyvinyltransferase (B2K403; by sequence model)
- Yersinia pseudotuberculosis serotype O:1b (strain IP 31758): murA, UDP-N-acetylglucosamine 1-carboxyvinyltransferase (A7FDW9; by sequence model)
- Yersinia pseudotuberculosis serotype O:3 (strain YPIII): murA, UDP-N-acetylglucosamine 1-carboxyvinyltransferase (B1JL60; by sequence model)
- Zymomonas mobilis subsp. mobilis (strain ATCC 31821 / ZM4 / CP4): murA, UDP-N-acetylglucosamine 1-carboxyvinyltransferase (Q5NLR2; by sequence model)

Literature: PMID:1123336, PMID:11699883, PMID:5699062, PMID:1512209, PMID:20392080
